UFM1 ribosome E3 ligase complex
Organism: Homo sapiens
Complex Portal accession: CPX-8304
Also called: UFL1-UFBP1-CDK5RAP3 E3 UFM ligase complex

E3 ligase which covalently attaches the ubiquitin-like modifier UFM1 (P61960) to lysine residues on substrates. Ufmylation is involved in processes such as endoplasmic reticulum-associated protein degradation, ribosome-associated protein quality control at the endoplasmic reticulum (ER), and ER-phagy that drives the removal of damaged ER. Required for the release and recycling of stalled or terminated ribosomes from the ER membrane. The presence of the substrate adapter CDK5RAP3 alters the specificity of the E3 complex from autoUFMylation of DDRGK1 to that of RPL26 (P61254), thus switching cellular processes from ER-phagy to ER-ribosome-associated protein quality control.

Properties: The complex forms a C-shaped clamp around the 60S ribosomal subunit blocking the tRNA-binding sites at one end, and the peptide exit tunnel at the other. A UFL1 loop inserts into and remodels the peptidyl transferase centre of the 60S ribosome.

Gene Ontology: protein ufmylation (GO:0071569); UFM1 ligase activity (GO:0061666); transferase complex (GO:1990234)

Components:
UFL1 (E3 UFM1-protein ligase 1, UniProt O94874)
DDRGK1 (DDRGK domain-containing protein 1, UniProt Q96HY6)
CDK5RAP3 (CDK5 regulatory subunit-associated protein 3, UniProt Q96JB5)

EC: 2.3.2
hu.MAP: huMAP3_02171.1
Evidence: biological system reconstruction evidence based on inference from background scientific knowledge used in manual assertion (ECO:0005547)
References: PMID 36121123, PMID 37595036, PMID 38383789, PMID 38383785, PMID 36543799